Regulation of histone H2A.Z expression is mediated by sirtuin 1 in prostate cancer
Regulation of histone H2A.Z expression is mediated by sirtuin 1 in prostate cancer. Tiago Baptista, et al. Oncotarget. 2013 Oct;4(10):1673-1685. PMC3858554, Figure 7

(A) Under normal conditions, PCa cells display downregulation of SIRT1, thus, sirtuin 1 is unable to promote H2A.Z negative regulation directly, through its degradation, and indirectly, through mTOR pathway repression, leading to upregulation of c-Myc and other oncogenes. (B) When exposed to TSA, alone or combined with 5-aza-dC, or resveratrol, levels of sirtuin 1 are restored, leading to decreased levels of H2A.Z, partially due to mTOR pathway inhibition, but mostly via direct interaction between sirtuin 1 and the histone variant. Similarly, c-Myc levels decrease after treatment with those drugs.

Automatic matches of the figure's words to Homo sapiens gene names (unchecked): MTOR, PRDX2, MYC
